Regulated entity: ITPKA
Type: protein
Organism: Homo sapiens
Identifier: P23677
Protein name: Inositol-trisphosphate 3-kinase A

Curated causal relations that act on it:
- CAMK2A (Calcium/calmodulin-dependent protein kinase type II subunit alpha) up-regulates ITPKA by phosphorylation at Thr311 (EHAQRAVtKPRYMQW).
  Evidence (PMID 9155020; Homo sapiens, neuron, ovary, brain): D-myo-inositol 1,4,5-trisphosphate 3-kinase a is activated by receptor activation through a calcium:calmodulin-dependent protein kinase ii phosphorylation mechanism. the phosphorylated residue was thr311.
- PRKACA (cAMP-dependent protein kinase catalytic subunit alpha) up-regulates the activity of ITPKA by phosphorylation at Ser121 (LQQPRRLsTSSVSST).
  Evidence (PMID 9374536; in vitro): Two isoforms of the inositol 1,4,5-trisphosphate 3-kinase have been identified, the A form and the B form. phosphorylation of isoform A by the cyclic AMP-dependent protein kinase increased activity 1.5-fold, whereas phosphorylation of isoform B decreased activity by 45%. major phosphorylation sites in the protein are Ser119 for PKA. Ser119 in the A isoform is conserved in the B isoform as Ser328
- PRKCA (Protein kinase C alpha type) down-regulates the activity of ITPKA.
  Evidence (PMID 9374536; in vitro): In contrast, phosphorylation of the A isoform with PKC caused a significant decrease in activity whether assayed in the presence or absence of calcium/calmodulin (to _25% of the unphosphorylated enzyme activity).